monoethyl succinate
Homo sapiens, Comparative Toxicogenomics Database, MeSH C515206

Effects on cell and tissue processes:
- monoethyl succinate results in increased negative regulation of double-strand break repair via homologous recombination, in Kidney, Cell Line, Tumor (PMID 30013182)
